NKIRAS2: innate immunity interactions
Curated in InnateDB. Organism: Homo sapiens.

NKIRAS2 interacts with MIR125B2 (transcriptional regulation; MIR125B2 rna, NKIRAS2 rna). enzymatic study, macrophage, ascites, PMID 20351193
NKIRAS2 interacts with MIRLET7A1 (transcriptional regulation; MIRLET7A1 rna, NKIRAS2 rna). enzymatic study, macrophage, ascites, PMID 20351193